C-glycoside oxidase
Rhea reaction RHEA:75255

Enzyme classification: EC 1.1.3.50, C-glycoside oxidase
Equation: mangiferin + O2 = 3'-dehydromangiferin + H2O2
Left side:
- mangiferin [mangiferin(1−)]: CHEBI:194216; formula C19H17O11, charge -1; SMILES O=c1c2cc(O)c(O)cc2oc2cc([O-])c([C@@H]3O[C@H](CO)[C@@H](O)[C@H](O)[C@H]3O)c(O)c12
- O2 [dioxygen]: CHEBI:15379; formula O2, charge 0; SMILES O=O
Right side:
- 3'-dehydromangiferin [3'-dehydromangiferin(1−)]: CHEBI:194217; formula C19H15O11, charge -1; SMILES O=C1[C@@H](O)[C@H](c2c([O-])cc3oc4cc(O)c(O)cc4c(=O)c3c2O)O[C@H](CO)[C@H]1O
- H2O2 [hydrogen peroxide]: CHEBI:16240; formula H2O2, charge 0; SMILES OO
Reaction SMILES (left to right): [H][C@@]1(C2=C(O)/C3=C(/C=C/2[O-])OC2=C(C=C(O)C(O)=C2)C3=O)O[C@H](CO)[C@@H](O)[C@H](O)[C@H]1O.O=O>>[H][C@@]1(C2=C(O)/C3=C(/C=C/2[O-])OC2=C(C=C(O)C(O)=C2)C3=O)O[C@H](CO)[C@@H](O)C(=O)[C@H]1O.[H]OO[H]
Status: approved, chemically balanced.
Cross-references: MetaCyc RXN-23820

Enzymes curated in Swiss-Prot (3 proteins, 3 organisms):
- Arthrobacter globiformis (strain ATCC 8010 / DSM 20124 / JCM 1332 / NBRC 12137 / NCIMB 8907 / NRRL B-2979 / 168): carA, C-glycoside 3-oxidase (H0QPM2; experimental; PMID:34583991)
- Microbacterium sp: carA, C-glycoside 3-oxidase (P0DXE4; experimental; PMID:34583991)
- Microbacterium trichothecenolyticum (Aureobacterium trichothecenolyticum): carA, C-glycoside 3-oxidase (A0A0M2HFA3; experimental; PMID:34583991)

Literature: PMID:34583991
